Gluconeogenesis in Bordetella petrii (strain ATCC BAA-461 / DSM 12804 / CCUG 43448 / CIP 107267 / Se-1111R)

Class: Carbohydrate biosynthesis

Member: Fructose-1,6-bisphosphatase class 1, gene fbp (Bpet2744), UniProt A9IQQ8, EC 3.1.3.11
  beta-D-fructose 1,6-bisphosphate + H2O = beta-D-fructose 6-phosphate + phosphate [RHEA:11064]
  Cofactors: Mg(2+)
  Location: Cytoplasm
  Evidence for the pathway: by sequence model
Member: Glucose-6-phosphate isomerase, gene pgi (Bpet4022), UniProt A9I734, EC 5.3.1.9
  alpha-D-glucose 6-phosphate = beta-D-fructose 6-phosphate [RHEA:11816]
  Location: Cytoplasm
  Evidence for the pathway: by sequence model
